1-Hydroxy-2-oxolimonenes (cpd21779) in ModelSEED biochemistry

formula C10H16O2, charge 0, mass 168.0; SMILES C=C(C)C1CCC(C)(O)C(=O)C1; InChIKey JEQLRDRDFLXSHY-UHFFFAOYSA-N

Synonyms: a 1-hydroxy-2-oxolimonene; a 1-hydroxymenth-8-en-2-one

MetaCyc 1-Hydroxy-2-oxolimonenes

Consumed in:
- NADPH + O2 + H+ + 1-Hydroxy-2-oxolimonenes => H2O + NADP + 3-Isopropenyl-4H-hexano-lactones (rxn25556, EC 1.14.13.105)
- NADPH + O2 + 1-Hydroxy-2-oxolimonenes => H2O + NADP + 3-Isopropenyl-6-oxoheptanoates (rxn40639)